Relations of Homo sapiens SEC24D in Comparative Toxicogenomics Database, through Pathway Commons
Pathway Commons computed the links between genes from records about chemicals. Many just mean that two genes share a chemical or a treatment in the cited papers.

SEC24D has its expression controlled by NOG [PMID 27188386]; PPARA [PMID 19710929]; TGFB1 [PMID 30165855].
SEC24D has its state changed by AQP7 [PMID 11972053, 32406909]; AQP9 [PMID 11972053, 19341753, 32406909]; AS3MT [PMID 28537708, 32406909]; CTSL [PMID 23968587, 32406909]; GSTO1 [PMID 16930657, 32406909]; OGA; PNP [PMID 12928150, 19248796, 32406909]; SLCO1B1 [PMID 16479312, 32406909].
SEC24D is affected by 17beta-estradiol [PMID 30165855]; 17beta-hydroxy-5alpha-androstan-3-one [PMID 29581250]; 2,2',4,4'-Tetrabromodiphenyl ether [PMID 19095052, 31675489]; 2,4,6-tribromophenol [PMID 31675489]; 2,4-dibromophenyl 2,4,6-tribromophenyl ether [PMID 31675489]; Bisphenol B [PMID 34186270]; Copper [PMID 20971185]; aflatoxin B1 [PMID 22100608]; all-trans-retinoic acid [PMID 33167477]; aristolochic acid A [PMID 33212167]; arsenite(3-) [PMID 32406909]; avobenzone [PMID 31016361]; benzo[a]pyrene [PMID 21632981, 26001963, 32234424]; bis(2-ethylhexyl) phthalate [PMID 31163220]; bisphenol A [PMID 21786754, 30903817, 31675489]; bisphenol F [PMID 34186270]; caffeine [PMID 35688186]; cisplatin [PMID 27594783]; cobalt dichloride [PMID 19376846]; copper(II) sulfate [PMID 19549813]; coumestrol [PMID 19167446]; cyclosporin A [PMID 20106945, 21632981, 25562108, 27989131]; cylindrospermopsin [PMID 24921660]; decabromodiphenyl ether [PMID 31675489]; dorsomorphin [PMID 27188386].
SEC24D is affected by doxorubicin [PMID 29803840]; entinostat [PMID 26272509, 27188386]; enzyme inhibitor [PMID 23301498]; formaldehyde [PMID 23649840]; genistein [PMID 15378649]; hydroquinone [PMID 31256213]; iron dichloride [PMID 35984750]; ivermectin [PMID 32959892]; methyl methanesulfonate [PMID 23649840]; methylmercury chloride [PMID 23179753, 28001369]; nickel atom [PMID 24768652, 25583101]; orlistat [PMID 18796435]; panobinostat [PMID 26272509, 27188386]; phenylmercury acetate [PMID 26272509, 27188386]; pirinixic acid [PMID 19710929]; quercetin [PMID 21632981]; sodium arsenite [PMID 25493608, 30528433, 34032870]; sunitinib [PMID 31533062]; temozolomide [PMID 31758290]; trichostatin A [PMID 24935251, 26272509, 27188386]; tunicamycin [PMID 29453283]; valproic acid [PMID 19136453, 23179753, 24383497, 24896083, 24935251, 26272509 and 3 more].
SEC24D is in a complex with G3BP1.